Organism: Homo sapiens
Type: enzyme
EC: 2.7.11.1
Location: Nucleus
General function: Involved in protein kinase activity
Specific function: Seems to phosphorylate critical substrates that regulate the G1/S phase transition and/or DNA replication. Can phosphorylates MCM2 and MCM3
Domains: Pkinase (PF00069)

Associated metabolites
Adenosine triphosphate; ADP

Gene Ontology
Function: protein serine/threonine kinase activity; protein kinase activity; atp binding; adenyl ribonucleotide binding; adenyl nucleotide binding; purine nucleoside binding; nucleoside binding; kinase activity; transferase activity, transferring phosphorus-containing groups; transferase activity; catalytic activity; binding
Process: metabolic process; cellular metabolic process; phosphorus metabolic process; phosphate metabolic process; phosphorylation; protein amino acid phosphorylation

References
PMID 15489334, PMID 16710414, PMID 18691976, PMID 19369195, PMID 19413330, PMID 17344846, PMID 9250678, PMID 9573348, PMID 9405610, PMID 10373557, PMID 12065429, PMID 15668232, PMID 17062569

Protein: Cell division cycle 7-related protein kinase (gene CDC7, UniProt O00311, HMDBP09493, locus 1p22); also called CDC7-related kinase, HsCdc7, huCdc7